L-tryptophan biosynthesis in Saccharomyces kudriavzevii (strain ATCC MYA-4449 / AS 2.2408 / CBS 8840 / NBRC 1802 / NCYC 2889) (Yeast)

Class: Amino-acid biosynthesis

Sub-pathway: L-tryptophan from chorismate
Step 3 of 5: N-(5'-phosphoribosyl)anthranilate isomerase, gene TRP1, UniProt Q5XQP9, EC 5.3.1.24
  N-(5-phospho-beta-D-ribosyl)anthranilate = 1-(2-carboxyphenylamino)-1-deoxy-D-ribulose 5-phosphate [RHEA:21540]
